Ortholog: HTLV-1 rex polyprotein
KEGG ortholog K23018
Symbol: rex

Pathways:
* Viral genome structure (map03230)
* Human T-cell leukemia virus 1 infection (map05166)

Functional classification:
* KEGG Orthology (KO) > Brite Hierarchies > Viral protein families > Viral proteins
* Viral proteins > ssRNA-RT viruses > Human T-cell leukemia virus

References:
* Kesic M et al. Phosphorylation regulates human T-cell leukemia virus type 1 Rex function. Retrovirology 6:105 (2009) doi:10.1186/1742-4690-6-105
